Candidate Homo sapiens genes, from OCR of the figure and alias matching: MAZ, ZBTB7A, EGR1, YY1, RFX5, NFIC, ETS1, SP1, JUN, BCL2, PTEN, VEGFA, ZNF283, ESRRA, MAX, MYC, CTCF, RBX1, CEBPB, SMAD4, FOS, CEBPA, STAT3, RELA, TBP, TCF4, LIF, NPPA, AKT1, AGT

Caption: (A) Subnetwork among hubs in the MI miRNA-TF co-regulatory network. (B) The NFAT and Hypertrophy of the heart specific regulatory network. The means of different nodes and edges are the same as .
Paper: MiRNA and TF co-regulatory network analysis for the pathology and recurrence of myocardial infarction. Ying Lin, et al. Sci Rep. 2015;5:9653. PMC4394890, F2
Pathway figure: MiRNA and TF co-regulatory network analysis for the pathology and recurrence of myocardial infarction
